EC 4.2.2.14: glucuronan lyase (BRENDA)
Reaction: [1,4-beta-D-Glucuronan]4n = n-1 4-deoxy-beta-D-gluc-4-enuronosyl-[1,4-beta-D-GlcA]3 + [1,4-beta-D-Glucuronan]4
Class: Lyases > Carbon-oxygen lyases > Acting on polysaccharides
Synonyms: (1->4)-beta-D-glucuronan lyase, (1,4)-beta-D-glucuronan lyase, endopolyglucuronate lyase, GL2 glucuronan lyase, glucuronan lyase, TrGL, endo-beta-1,4-glucuronan lyase, endo-beta-(1->4)-glucuronan lyase

Protein in Trichoderma sp.: GL2 [Delattre 2006a]; studied in [Delattre 2005a, Delattre 2005b, Delattre 2006b, Delattre 2007, Tavernier 2008, Redouan 2009, Tavernier 2009]
Substrates and products in Trichoderma sp.: glucuronan -> 4-deoxy-beta-D-hex-4-enopyranosylglucuronate-(1-4)-O-beta-D-glucuropyranosyluronate-(1-4)-O-beta-D-glucuropyranosyluronate + ? [Delattre 2005a]; glucuronan -> oligoglucuronan [Delattre 2005b, Redouan 2009]; polyglucuronic acid -> ? [Delattre 2006b]; acetylated (1->4)-beta-D-glucuronan -> 4-deoxy-beta-D-gluc-4-enuronosyl (1->4)-beta-D-glucuronan [Tavernier 2009]; deacetylated (1->4)-beta-D-glucuronan -> 4-deoxy-beta-D-gluc-4-enuronosyl (1->4)-beta-D-glucuronan [Tavernier 2009]
Metals and ions in Trichoderma sp.: Ca2+ (1 mM, enhances activity 4.56fold) [Delattre 2006a]; Co2+ (1 mM, enhances activity 1.5fold) [Delattre 2006a]; Li+ (1 mM, enhances activity 4.4fold) [Delattre 2006a]; Mg2+ (1 mM, enhances activity 2.5fold) [Delattre 2006a]; Mn2+ (1 mM, enhances activity 2.2fold) [Delattre 2006a]; enzyme appears not to be really affected by ionic strength variations. The optimum is 300 mM concentration of potassium acetate buffer [Delattre 2006a]
Inhibitors (-) in Trichoderma sp.: Cu2+ (1 mM, 81% inhibition) [Delattre 2006a]; Fe2+ (1 mM, 19% inhibition) [Delattre 2006a]; Ni2+ (1 mM, 60% inhibition) [Delattre 2006a]; Rb+ (1 mM, 10% inhibition) [Delattre 2006a]
Specific activity in Trichoderma sp.: 162 µmol/min/mg [Delattre 2006a]; immobilized glucuronan lyase activity is calculated for deacetylated glucuronan. The activity is 1300times less than the theoretical immobilized activity. Activity decreases 4times and 14times for native and highly acetylated glucuronans, respectively [Tavernier 2008]
Localisation in Trichoderma sp.: extracellular [Delattre 2006a]
Subunits in Trichoderma sp.: x * 27000, SDS-PAGE [Delattre 2006a]
Molecular weight in Trichoderma sp.: 27000 Da (x * 27000, SDS-PAGE) [Delattre 2006a]
pH optimum in Trichoderma sp.: 5.5 [Delattre 2006a]; 5.5 (assay at) [Tavernier 2008]
Temperature optimum in Trichoderma sp.: 55 °C [Delattre 2006a]
pI in Trichoderma sp.: 6.95 (isoelectric focusing) [Delattre 2006a]
pH stability in Trichoderma sp.: 4-8 (30 min, stable) [Delattre 2006a]; 4-8 [Tavernier 2009]
Thermal stability in Trichoderma sp.: 35 °C (1 h, stable below) [Delattre 2006a]; 40 °C (1 h, 90% loss of activity) [Delattre 2006a]; 60 °C (1 h, complete inactivation) [Delattre 2006a]
Stability in Trichoderma sp.: after 4 h of immobilization on activated epoxy-Sepharose, no decrease of activity is measured in the buffer containing epoxy activated Sepharose, immobilizations on CNBr and NHS activated matrices show a rapid decrease of the glucuronan lyase activity in coupling buffers [Tavernier 2009]
Purification in Trichoderma sp.: gel filtration and anion-exchange chromatography [Tavernier 2008]
Application in Trichoderma sp.: synthesis (production of oligoglucuronans by enzymatic depolymerization of nascent glucuronan) [Delattre 2005a]; synthesis (production of glucuronan oligosaccharides) [Delattre 2005b]; synthesis (large-scale production of oligocellouronic acids) [Delattre 2006b]; synthesis (production of highly O-acetylated oligoglucuronan in order to envisage new therapeutic applications fields such as the realization of biological tests among animals and vegetals) [Delattre 2007]; biotechnology (a glucuronan lyase is immobilized on a monolithic Convective Interaction Media disk. Degradations of three glucuronans with various O-acetylation degrees is investigated and compared with degradations using free enzyme. The immobilized glucuronan lyase is inhibited by the O-acetylation degree like the free enzyme. 1H NMR analyses are used to study the O-acetylation degree of oligoglucuronans and demonstrate that the average degrees of polymerization are inclusive between 4 and 13 after 24 h of degradation. This first immobilization of a glucuronan lyase constitutes a tool to produce oligoglucuronans) [Tavernier 2008]
Names used in Trichoderma sp.: GL2 glucuronan lyase [Delattre 2005b]; glucuronan lyase [Tavernier 2008]; (1,4)-beta-D-glucuronan lyase [Tavernier 2009]

Protein in Sinorhizobium meliloti: M5N1CS (NCIMB 40472) mutant strain [Michaud 1997]; strain M5N1CS, NCIMB 40472 [Da Costa 2001]
Reaction and mechanism in Sinorhizobium meliloti: [1,4-beta-D-Glucuronan]4n = n-1 4-deoxy-beta-D-gluc-4-enuronosyl-[1,4-beta-D-GlcA]3 + [1,4-beta-D-Glucuronan]4 (complete degradation of glucuronans results in the formation of tetrasaccharides) [Michaud 1997]
Natural substrates and products in Sinorhizobium meliloti: acetylated (1->4)-beta-D-glucuronan -> 4-deoxy-beta-D-gluc-4-enuronosyl (1->4)-beta-D-glucuronan [Michaud 1997]
Substrates and products in Sinorhizobium meliloti: deacetylated (1->4)-beta-D-glucuronan -> 4-deoxy-beta-D-gluc-4-enuronosyl (1->4)-beta-D-glucuronan [Michaud 1997]; 3-O-acetylated glucuronan -> ? (beta(1-4)-linked) [Da Costa 2001]; deacetylated polyglucuronate -> 4,5-unsaturated oligoglucuronates (beta-(1-4)-linked, best substrate, enzyme shows specific endopolyglucuronate lyase activity) [Da Costa 2001]; no activity with polyglucuronate methyl ester alpha-(1-4)-linked, hyaluronate beta-(1-3), beta(1-4)-linked, glucogluronan beta-(1-3), beta(1-4)-linked, alpha-L-guluronate blocks alpha-(1-4)-linked, beta-D-mannuronate blocks beta(1-4)-linked, 2,3-di-O-acetylated glucuronan beta(1-4)-linked, glucuronan beta(1-4)-linked [Da Costa 2001]
Inhibitors (-) in Sinorhizobium meliloti: Ag+ (100% reduced activity at 1 mM) [Da Costa 2001]; Ca2+ (21-30% reduced activity at 1 mM) [Da Costa 2001]; Cd2+ (26-29% reduced activity at 1 mM) [Da Costa 2001]; Cu2+ (85% reduced activity at 1 mM) [Da Costa 2001]; EDTA (21-30% reduced activity at 1 mM) [Da Costa 2001]; Hg2+ (94% reduced activity at 1 mM) [Da Costa 2001]; Li+ (26-29% reduced activity at 1 mM) [Da Costa 2001]; Mn2+ (21-30% reduced activity at 1 mM) [Da Costa 2001]; no inhibition by Mg2+ [Da Costa 2001]; NaN3 (26-29% reduced activity at 1 mM) [Da Costa 2001]; Zn2+ (59% reduced activity at 1 mM) [Da Costa 2001]
Subunits in Sinorhizobium meliloti: monomer (1 * 20000, SDS-PAGE) [Da Costa 2001]
Molecular weight in Sinorhizobium meliloti: 20000 Da (gel filtration) [Da Costa 2001]
pH optimum in Sinorhizobium meliloti: 6.5 [Da Costa 2001]
Temperature optimum in Sinorhizobium meliloti: 50 °C [Da Costa 2001]
pI in Sinorhizobium meliloti: 4.9 (isoelectric focusing) [Da Costa 2001]
Thermal stability in Sinorhizobium meliloti: 52 °C (50% of maximal activity) [Da Costa 2001]; 67 °C (complete inactivation) [Da Costa 2001]
Storage in Sinorhizobium meliloti: -80°C, 50 mM KCl, purified enzyme, stable for several weeks [Da Costa 2001]
Purification in Sinorhizobium meliloti: to homogeneity, 394fold [Da Costa 2001]
Names used in Sinorhizobium meliloti: (1,4)-beta-D-glucuronan lyase [Da Costa 2001]; endopolyglucuronate lyase [Da Costa 2001]

Protein in Trichoderma reesei: glA (B6F143) [Konno 2009a, Konno 2009b]
Substrates and products in Trichoderma reesei: cellouronate -> ? (substrate specificity of recombinant TrGL is examined using various polyuronates, including alginate, hyaluronate, pectin, polygalacturonic acid, amylouronate, and carboxymethyl cellulose. Results indicate that there is high substrate specificity of the enzyme for cellouronate) [Konno 2009a]
Metals and ions in Trichoderma reesei: Ca2+ (activity and thermostability increases in the presence of Ca2+) [Konno 2009a]; Ca2+ (a calcium ion contributes to the enzyme stability) [Konno 2009b]
Inhibitors (-) in Trichoderma reesei: EDTA [Konno 2009a]
Molecular weight in Trichoderma reesei: 27000 Da (SDS-PAGE) [Konno 2009a]
pH optimum in Trichoderma reesei: 6.5 (assay at) [Konno 2009a]
Temperature optimum in Trichoderma reesei: 50 °C (assay at) [Konno 2009a]
pH stability in Trichoderma reesei: 5-9 (stable over a broad when treated at 4°C for 24 h) [Konno 2009a]
Thermal stability in Trichoderma reesei: 10-40 °C (enzyme activity remains after incubation at 10 to 40°C for 10 min, but approximately 60% of the activity is lost at 50°C) [Konno 2009a]
Crystal structure in Trichoderma reesei: hanging drop vapor diffusion method, using 20% (w/v) PEG3350 and 0.2 M ammonium citrate buffer (pH 5.0) [Konno 2009b]
Cloning in Trichoderma reesei: expressed in Pichia pastoris [Konno 2009a, Konno 2009b]
Purification in Trichoderma reesei: phenyl-Toyopearl column chromatography and SuperQ-Toyopearl column chromatography [Konno 2009b]
Names used in Trichoderma reesei: glucuronan lyase [Konno 2009a]; TrGL [Konno 2009a]; endo-beta-(1->4)-glucuronan lyase [Konno 2009b]; endo-beta-1,4-glucuronan lyase [Konno 2009b]

Protein in Sinorhizobium meliloti M5N1 CS: M5N1CS (NCIMB 40472) mutant strain [Michaud 1997]; strain M5N1CS, NCIMB 40472 [Da Costa 2001]
Natural substrates and products in Sinorhizobium meliloti M5N1 CS: acetylated (1->4)-beta-D-glucuronan -> 4-deoxy-beta-D-gluc-4-enuronosyl (1->4)-beta-D-glucuronan [Michaud 1997]
Substrates and products in Sinorhizobium meliloti M5N1 CS: deacetylated (1->4)-beta-D-glucuronan -> 4-deoxy-beta-D-gluc-4-enuronosyl (1->4)-beta-D-glucuronan [Michaud 1997]; 3-O-acetylated glucuronan -> ? (beta(1-4)-linked) [Da Costa 2001]; deacetylated polyglucuronate -> 4,5-unsaturated oligoglucuronates (beta-(1-4)-linked, best substrate, enzyme shows specific endopolyglucuronate lyase activity) [Da Costa 2001]; no activity with polyglucuronate methyl ester alpha-(1-4)-linked, hyaluronate beta-(1-3), beta(1-4)-linked, glucogluronan beta-(1-3), beta(1-4)-linked, alpha-L-guluronate blocks alpha-(1-4)-linked, beta-D-mannuronate blocks beta(1-4)-linked, 2,3-di-O-acetylated glucuronan beta(1-4)-linked, glucuronan beta(1-4)-linked [Da Costa 2001]

Protein in Trichoderma sp. GL2: GL2 [Delattre 2006a]; studied in [Delattre 2005a, Delattre 2006b, Delattre 2007, Tavernier 2009]
Substrates and products in Trichoderma sp. GL2: glucuronan -> 4-deoxy-beta-D-hex-4-enopyranosylglucuronate-(1-4)-O-beta-D-glucuropyranosyluronate-(1-4)-O-beta-D-glucuropyranosyluronate + ? [Delattre 2005a]; polyglucuronic acid -> ? [Delattre 2006b]; acetylated (1->4)-beta-D-glucuronan -> 4-deoxy-beta-D-gluc-4-enuronosyl (1->4)-beta-D-glucuronan [Tavernier 2009]; deacetylated (1->4)-beta-D-glucuronan -> 4-deoxy-beta-D-gluc-4-enuronosyl (1->4)-beta-D-glucuronan [Tavernier 2009]

References:
[Michaud 1997] Michaud, P.; Pheulpin, P.; Petit, E.; Seguin, J.P.; Barboutin, J.N.; Heyraud, A.; Courtois, B.; Courtois, J. Identification of glucuronan lyase from a mutant strain of Rhizobium meliloti (1997), Int. J. Biol. Macromol., 21, 3-9.
[Da Costa 2001] Da Costa, A.; Michaud, P.; Petit, E.; Heyraud, A.; Colin-Morel, P.; Courtois, B.; Courtois, J. Purification and properties of a glucuronan lyase from Sinorhizobium meliloti M5N1CS (NCIMB 40472) (2001), Appl. Environ. Microbiol., 67, 5197-5203.
[Delattre 2006a] Delattre, C.; Michaud, P.; Keller, C.; Elboutachfaiti, R.; Beven, L.; Courtois, B.; Courtois, J. Purification and characterization of a novel glucuronan lyase from Trichoderma sp. GL2 (2006), Appl. Microbiol. Biotechnol., 70, 437-443.
[Delattre 2005a] Delattre, C.; Michaud, P.; Keller, C.; Courtois, B.; Courtois, J. Production of oligoglucuronans by enzymatic depolymerization of nascent glucuronan (2005), Biotechnol. Prog., 21, 1775-1781.
[Delattre 2005b] Delattre, C.; Michaud, P.; Lion, J.M.; Courtois, B.; Courtois, J. Production of glucuronan oligosaccharides using a new glucuronan lyase activity from a Trichoderma sp. strain (2005), J. Biotechnol., 118, 448-457.
[Delattre 2006b] Delattre, C.; Michaud, P.; Elboutachfaiti, R.; Courtois, B.; Courtois, J. Production of oligocellouronates by biodegradation of oxidized cellulose (2006), Cellulose, 13, 63-71.
[Delattre 2007] Delattre, C.; Michaud, P.; Courtois, J.; Courtois, B. Production of O-acetylated oligouronides by depolymerization of a natural highly acetylated anionic bacterial polysaccharide (2007), Enzyme Microb. Technol., 41, 250-257.
[Konno 2009a] Konno, N.; Igarashi, K.; Habu, N.; Samejima, M.; Isogai, A. Cloning of the Trichoderma reesei cDNA encoding a glucuronan lyase belonging to a novel polysaccharide lyase family (2009), Appl. Environ. Microbiol., 75, 101-107.
[Tavernier 2008] Tavernier, M.L.; Petit, E.; Delattre, C.; Courtois, B.; Courtois, J.; Strancar, A.; Michaud, P. Production of oligoglucuronans using a monolithic enzymatic microreactor (2008), Carbohydr. Res., 343, 2687-2691.
[Redouan 2009] Redouan, E.; Cedric, D.; Emmanuel, P.; Mohamed, e.l..G.; Bernard, C.; Philippe, M.; Cherkaoui, e.l..M.; Josiane, C. Improved isolation of glucuronan from algae and the production of glucuronic acid oligosaccharides using a glucuronan lyase (2009), Carbohydr. Res., 344, 1670-1675.
[Tavernier 2009] Tavernier, M.; Michaud, P.; Wadouachi, A.; Petit, E. Continuous production of oligoglucuronans by immobilized glucuronan lyase (2009), Enzyme Microb. Technol., 45, 48-52.
[Konno 2009b] Konno, N.; Ishida, T.; Igarashi, K.; Fushinobu, S.; Habu, N.; Samejima, M.; Isogai, A. Crystal structure of polysaccharide lyase family 20 endo-beta-1,4-glucuronan lyase from the filamentous fungus Trichoderma reesei (2009), FEBS Lett., 583, 1323-1326.